Retrieval-Augmented Generation workflow and derivation of mechanistic evaluation benchmarks
Federated Knowledge Retrieval Elevates Large Language Model Performance on Biomedical Benchmarks. Janet Joy, et al. bioRxiv. 2025 Aug 02;15(NA). PMC12324469, F1

(A) Schematic of the BTE-RAG pipeline, which augments large language model (LLM) responses with context retrieved from the BioThings Explorer (BTE) knowledge graph. In the LLM-only pathway, the model generates a response using only the input question. In contrast, BTE-RAG operates in two phases: a Retrieval Phase, where relevant entities are extracted from the question and queried against BTE to collect mechanistically relevant subject–predicate–object triples, and a Generative Phase, where this curated context is appended to the input question and passed to the LLM. The resulting outputs: LLM-only or BTE-RAG, can be directly compared to assess the impact of knowledge-augmented generation.(B) Construction of benchmark datasets from DrugMechDB, a curated biomedical knowledge graph of drug–disease mechanisms. Directed paths connecting a drug to a disease were mined and transformed into structured questions targeting different mechanistic facets: (i) gene nodes (Mechanistic Gene Benchmark), (ii) biochemical entities or metabolites (Metabolite Benchmark), and (iii) drug–biological process–disease paths (Drug Benchmark). Each benchmark provides paired questions and gold-standard labels for rigorous, domain-specific evaluation of retrieval-augmented generation
